Understanding the molecular mechanisms of macrophage polarization and metabolic reprogramming in endometriosis: A narrative review
Understanding the molecular mechanisms of macrophage polarization and metabolic reprogramming in endometriosis: A narrative review. Hiroshi Kobayashi, et al. Reprod Med Biol. 2022 Jan-Dec;21(1):e12488. PMC9596393, F4

Metabolic reprogramming in endometriosis. Red letters indicate glycolytic enzymes, and PDK and LDHA play a critical role in metabolic reprogramming from oxidative phosphorylation to glycolysis. G6P, glucose‐6‐phosphate; GLUT, glucose transporter; PFKFB3, 6‐phosphofructo‐2‐kinase/fructose‐2,6‐biphosphatase 3; OXPHOS, oxidative phosphorylation; PDH, pyruvate dehydrogenase; PDK, pyruvate dehydrogenase kinase; PPP, pentose phosphate pathway; and TCA, tricarboxylic acid.

Possible Homo sapiens genes, matched automatically to the figure's text: G6PD, PFKFB3, LDHA
Possible Mus musculus genes, matched automatically to the figure's text: Hk, Pfkfb3, Ldha
